microRNA: hsa-miR-186-3p
Species: Homo sapiens
Database: DIANA-TarBase

Experimentally supported targets (126):
- ACSL4 (acyl-CoA synthetase long chain family member 4)
- ACTR2 (actin related protein 2)
- ADAMTS4 (ADAM metallopeptidase with thrombospondin type 1 motif 4)
- ADORA2B (adenosine A2b receptor)
- AGO1 (argonaute RISC component 1)
- AIDA (axin interactor, dorsalization associated)
- ALMS1 (ALMS1 centrosome and basal body associated protein)
- AP2M1 (adaptor related protein complex 2 subunit mu 1)
- ARFGAP2 (ARF GTPase activating protein 2)
- ARFGEF1 (ARF guanine nucleotide exchange factor 1)
- ASB1 (ankyrin repeat and SOCS box containing 1)
- ASPH (aspartate beta-hydroxylase)
- AXL (AXL receptor tyrosine kinase)
- BBOF1 (basal body orientation factor 1)
- BMP4 (bone morphogenetic protein 4)
- CDCP1 (CUB domain containing protein 1)
- CDKN1B (cyclin dependent kinase inhibitor 1B)
- CELF3 (CUGBP Elav-like family member 3)
- CENPB (centromere protein B)
- CFL2 (cofilin 2)
- CLIC4 (CLIC family member 4)
- CLTC (clathrin heavy chain)
- CNOT12 (CCR4-NOT transcription complex subunit 12)
- COL6A1 (collagen type VI alpha 1 chain)
- CTNNB1 (catenin beta 1)
- CTNND1 (catenin delta 1)
- CTSD (cathepsin D)
- D2HGDH (D-2-hydroxyglutarate dehydrogenase)
- DNAH9 (dynein axonemal heavy chain 9)
- DUSP2 (dual specificity phosphatase 2)
- DUSP5 (dual specificity phosphatase 5)
- DYNC1H1 (dynein cytoplasmic 1 heavy chain 1)
- DYNC1LI1 (dynein cytoplasmic 1 light intermediate chain 1)
- DYRK1A (dual specificity tyrosine phosphorylation regulated kinase 1A)
- ECSIT (ECSIT signaling integrator)
- EIF4A2 (eukaryotic translation initiation factor 4A2)
- ELF3 (E74 like ETS transcription factor 3)
- ELOVL7 (ELOVL fatty acid elongase 7)
- ETF1 (eukaryotic translation termination factor 1)
- FADS1 (fatty acid desaturase 1)
- FBN2 (fibrillin 2)
- FLOT1 (flotillin 1)
- FOXP1 (forkhead box P1)
- GGNBP2 (gametogenetin binding protein 2)
- GID8 (GID complex subunit 8 homolog)
- GLS (glutaminase)
- GNPNAT1 (glucosamine-phosphate N-acetyltransferase 1)
- HELB (DNA helicase B)
- HIP1R (huntingtin interacting protein 1 related)
- HNRNPA0 (heterogeneous nuclear ribonucleoprotein A0)
- ID3 (inhibitor of DNA binding 3)
- INTS10 (integrator complex subunit 10)
- IRAK4 (interleukin 1 receptor associated kinase 4)
- IREB2 (iron responsive element binding protein 2)
- JAK1 (Janus kinase 1)
- JPT1 (Jupiter microtubule associated homolog 1)
- KAT6A (lysine acetyltransferase 6A)
- KIF2C (kinesin family member 2C)
- KLHDC3 (kelch domain containing 3)
- KNSTRN (kinetochore localized astrin (SPAG5) binding protein)
- LACTB (lactamase beta)
- LARP1 (La ribonucleoprotein 1, translational regulator)
- LDHB (lactate dehydrogenase B)
- LENG8 (leukocyte receptor cluster member 8)
- LMAN1 (lectin, mannose binding 1)
- LMBRD2 (LMBR1 domain containing 2)
- LOXL2 (lysyl oxidase like 2)
- LPP (LIM domain containing preferred translocation partner in lipoma)
- LRRC1 (leucine rich repeat containing 1)
- MAP1B (microtubule associated protein 1B)
- MAP3K7 (mitogen-activated protein kinase kinase kinase 7)
- MED13L (mediator complex subunit 13L)
- MLXIP (MLX interacting protein)
- MSMO1 (methylsterol monooxygenase 1)
- MTMR9 (myotubularin related protein 9)
- MYC (MYC proto-oncogene, bHLH transcription factor)
- NAA30 (N-alpha-acetyltransferase 30, NatC catalytic subunit)
- NAP1L3 (nucleosome assembly protein 1 like 3)
- NFIX (nuclear factor I X)
- NUP153 (nucleoporin 153)
- NUP98 (nucleoporin 98 and 96 precursor)
- ORC5 (origin recognition complex subunit 5)
- PDGFRA (platelet derived growth factor receptor alpha)
- PGGHG (protein-glucosylgalactosylhydroxylysine glucosidase)
- PHF20 (PHD finger protein 20)
- PHLDB2 (pleckstrin homology like domain family B member 2)
- PID1 (phosphotyrosine interaction domain containing 1)
- PKNOX1 (PBX/knotted 1 homeobox 1)
- PNRC1 (proline rich nuclear receptor coactivator 1)
- PNRC2 (proline rich nuclear receptor coactivator 2)
- PTPA (protein phosphatase 2 phosphatase activator)
- RAC1 (Rac family small GTPase 1)
- RBPJ (recombination signal binding protein for immunoglobulin kappa J region)
- RDH11 (retinol dehydrogenase 11)
- RHOBTB3 (Rho related BTB domain containing 3)
- RMND5A (required for meiotic nuclear division 5 homolog A)
- RND3 (Rho family GTPase 3)
- RNFT2 (ring finger protein, transmembrane 2)
- SAR1A (secretion associated Ras related GTPase 1A)
- SDCBP (syndecan binding protein)
- SH3BP5 (SH3 domain binding protein 5)
- SIGMAR1 (sigma receptor chaperone 1)
- SLC20A1 (solute carrier family 20 member 1)
- SLC39A1 (solute carrier family 39 member 1)
- SPEN (spen family transcriptional repressor)
- SPRING1 (SREBF pathway regulator in golgi 1)
- STRBP (spermatid perinuclear RNA binding protein)
- TGFBR2 (transforming growth factor beta receptor 2)
- TMED7 (transmembrane p24 trafficking protein 7)
- TMEM47 (transmembrane protein 47)
- TMEM87A (transmembrane protein 87A)
- TNFRSF10B (TNF receptor superfamily member 10b)
- TNIP1 (TNFAIP3 interacting protein 1)
- TNS1 (tensin 1)
- TOP1 (DNA topoisomerase I)
- TSC22D3 (TSC22 domain family member 3)
- UBE4B (ubiquitination factor E4B)
- UBR4 (ubiquitin protein ligase E3 component n-recognin 4)
- USP16 (ubiquitin specific peptidase 16)
- WDR48 (WD repeat domain 48)
- XIAP (X-linked inhibitor of apoptosis)
- YWHAB (tyrosine 3-monooxygenase/tryptophan 5-monooxygenase activation protein beta)
- ZFHX3 (zinc finger homeobox 3)
- ZNF253 (zinc finger protein 253)
- ZNF395 (zinc finger protein 395)
- ZNFX1 (zinc finger NFX1-type containing 1)
